Possible model of Leptin and Immune response in malnutrition coupled infectious diseases
Leptin Functions in Infectious Diseases. Radheshyam Maurya, et al. Front Immunol. 2018;9:2741. PMC6275238, F2

The possible model of Leptin and Immune response in malnutrition coupled infectious diseases. In malnutrition, low adipocyte mass causes a reduction of serum leptin level resultant impairment of normal macrophages and lymphocytes activities. Infected macrophages induce the SOCS1 & 3 proteins expression subsequently upregulates ROS scavenging enzyme Thioredoxin which leads to activates SHP1/PTPase molecules. SHP1/PTP1 negatively regulates the JAK/STAT, and MAP-Kinase pathways thus inhibiting IFN–inducible macrophage functions (increased IL-10 and TGF-β level and decreased the IL-12 cytokines in infected macrophage). IL-10 suppresses the NO activity and improves the parasite survival. TGF-β activates SHP1/PTPase activity in lymphocytes through TGF-β receptor (TBR) which leads to lymphocytes apoptosis. In contrast, Leptin treatment inactivated SHP1/PTPase directed pathways and reversed the macrophage activities by up-regulating the pro-inflammatory cytokines (IFNγ, TNF-α, and IL-12) secretion and NO expression. IL-12 cytokine released from activated macrophage upon leptin treatment inhibits the SHP1/PTPase dependent T lymphocytes apoptosis by activation of JAK/STAT pathway. Moreover, Leptin directly inhibits the FasL-dependent T lymphocytes apoptosis by the inhibition of the caspase 8 activity. Caspase-8 then promotes mitochondrial outer membrane permeabilization (MOMP) by diminishing the inhibitory effect of various antiapoptotic and proapoptotic molecules. MOMP results in cytochrome-c release from the mitochondria, enabling activation of a supramolecular complex, the apoptosome that activates caspase-3 to undertake apoptotic cell death (Suppressors of cytokine signaling: SOCS1 & 3; Protein tyrosine phosphatases: SHP1/PTP1, Mitochondrial membrane potential drop: MMP drop, and P: phosphorylation) (–).
